Organism: Mus musculus
Source: miRTarBase
Content: experimentally tested microRNA to target interactions; genes are those of the organism named

Weak evidence from HITS-CLIP聽, PMID 24038734 (1):
- Phka1 (phosphorylase kinase alpha 1)

microRNA: hsa-let-7b-3p
